Amiodarone (part 2 of 2)
Homo sapiens, Comparative Toxicogenomics Database, MeSH D000638

- Amiodarone promotes the reaction [NOS3 protein results in increased chemical synthesis of Nitric Oxide] (PMID 16479044)
- [3-methyladenine co-treated with Amiodarone] results in increased cleavage of PARP1 protein (PMID 23912912)
- [TNFSF10 co-treated with Amiodarone] results in increased cleavage of PARP1 protein (PMID 21292685)
- PFKM protein mutant form results in increased susceptibility to [Cyclosporine co-treated with Amiodarone] (PMID 30792690)
- [2-chloro-5-nitrobenzanilide results in decreased activity of PPARG protein] inhibits the reaction [Amiodarone results in increased expression of SCD mRNA] (PMID 21123845)
- [2-chloro-5-nitrobenzanilide results in decreased activity of PPARG protein] inhibits the reaction [Amiodarone results in increased uptake of 1-acyl-2-(12-((7-nitrobenz-2-oxa-1,3-diazol-4-yl)amino)dodecanoyl)phosphatidylcholine] (PMID 21123845)
- Amiodarone binds to and results in increased activity of PPARG protein (PMID 24489787)
- SCD protein affects the reaction [Amiodarone results in increased uptake of 1-acyl-2-(12-((7-nitrobenz-2-oxa-1,3-diazol-4-yl)amino)dodecanoyl)phosphatidylcholine] (PMID 21123845)
- SCN5A polymorphism affects the susceptibility to Amiodarone (PMID 33824187)
- Amiodarone inhibits the reaction [SLC22A1 protein results in increased uptake of 1-Methyl-4-phenylpyridinium] (PMID 21641380)
- Amiodarone inhibits the reaction [SLC22A5 protein results in increased uptake of Carnitine] (PMID 21641380)
- SLCO2B1 protein results in increased uptake of Amiodarone (PMID 19285480)
- TFEB protein inhibits the reaction [Amiodarone results in increased import of 1-acyl-2-(12-((7-nitrobenz-2-oxa-1,3-diazol-4-yl)amino)dodecanoyl)phosphatidylcholine] (PMID 25881747)
- 4-phenylbutyric acid inhibits the reaction [Amiodarone results in decreased expression of TG protein] (PMID 25295624)
- benzyloxycarbonylleucyl-leucyl-leucine aldehyde inhibits the reaction [Amiodarone results in decreased expression of TG protein] (PMID 25295624)
- Amiodarone inhibits the reaction [Triiodothyronine results in increased activity of THRB protein] (PMID 31077750)
- Amiodarone inhibits the reaction [[Ionomycin co-treated with Tetradecanoylphorbol Acetate] results in increased expression of TNF protein] (PMID 25073960)
- Egtazic Acid inhibits the reaction [Amiodarone results in increased expression of TNFRSF10B] (PMID 21292685)
- 2-(2-amino-3-methoxyphenyl)-4H-1-benzopyran-4-one inhibits the reaction [Amiodarone results in increased expression of VIM mRNA] (PMID 31071512)
- 2-(2-amino-3-methoxyphenyl)-4H-1-benzopyran-4-one inhibits the reaction [Amiodarone results in increased expression of VIM protein] (PMID 31071512)
- SB 203580 inhibits the reaction [Amiodarone results in increased expression of VIM mRNA] (PMID 31071512)
- SB 203580 inhibits the reaction [Amiodarone results in increased expression of VIM protein] (PMID 31071512)
- 4-phenylbutyric acid inhibits the reaction [Amiodarone results in increased expression of XBP1 mRNA] (PMID 25295624)
- 4-phenylbutyric acid inhibits the reaction [[Amiodarone results in increased splicing of XBP1 mRNA] which results in increased expression of XBP1 mRNA alternative form] (PMID 25295624)
- [Amiodarone results in increased splicing of XBP1 mRNA] which results in increased expression of XBP1 mRNA alternative form (PMID 25295624)

Effects on cell and tissue processes:
- [PFKM protein mutant form results in increased susceptibility to [Cyclosporine co-treated with Amiodarone]] which results in increased adipose tissue development, in Thigh, Muscles (PMID 30792690)
- [PFKM protein mutant form results in increased susceptibility to [Cyclosporine co-treated with Amiodarone]] which results in increased adipose tissue development, in Leg, Muscles (PMID 30792690)
- Amiodarone results in decreased angiogenesis, in Brain, Cell Line, Tumor (PMID 33093573)
- 1,2-bis(2-aminophenoxy)ethane N,N,N',N'-tetraacetic acid acetoxymethyl ester inhibits the reaction [[Amiodarone co-treated with TNFSF10] results in increased apoptotic process], in Neuroglia, Cell Line, Tumor (PMID 21292685)
- ADM2 protein inhibits the reaction [Amiodarone results in increased apoptotic process], in Human Umbilical Vein Endothelial Cells (PMID 34434487)
- [Amiodarone co-treated with TNFSF10] results in increased apoptotic process, in Neuroglia, Cell Line, Tumor (PMID 21292685)
- Amiodarone promotes the reaction [TNFSF10 results in increased apoptotic process], in Neuroglia, Cell Line, Tumor (PMID 21292685)
- Amiodarone results in increased apoptotic process, in Embryo, Mammalian, Lung, Epithelium, Cell Line (PMID 12084619)
- Amiodarone results in increased apoptotic process, in Hep G2 Cells (PMID 32651653)
- Amiodarone results in increased apoptotic process, in Human Umbilical Vein Endothelial Cells (PMID 34434487)
- Amiodarone results in increased apoptotic process, in Liver, Cell Line (PMID 37046073)
- benzoylcarbonyl-aspartyl-glutamyl-valyl-aspartyl-fluoromethyl ketone inhibits the reaction [[Amiodarone co-treated with TNFSF10] results in increased apoptotic process], in Neuroglia, Cell Line, Tumor (PMID 21292685)
- benzyloxycarbonyl-isoleucyl-glutamyl-threonyl-aspartic acid fluoromethyl ketone inhibits the reaction [[Amiodarone co-treated with TNFSF10] results in increased apoptotic process], in Neuroglia, Cell Line, Tumor (PMID 21292685)
- benzyloxycarbonyl-leucyl-glutamyl-histidyl-aspartic acid fluoromethyl ketone inhibits the reaction [[Amiodarone co-treated with TNFSF10] results in increased apoptotic process], in Neuroglia, Cell Line, Tumor (PMID 21292685)
- CTNNB1 protein affects the reaction [ADM2 protein inhibits the reaction [Amiodarone results in increased apoptotic process]], in Human Umbilical Vein Endothelial Cells (PMID 34434487)
- CTNNB1 protein affects the reaction [Amiodarone results in increased apoptotic process], in Human Umbilical Vein Endothelial Cells (PMID 34434487)
- DDIT3 mutant form inhibits the reaction [[Amiodarone co-treated with TNFSF10] results in increased apoptotic process], in Neuroglia, Cell Line, Tumor (PMID 21292685)
- Egtazic Acid inhibits the reaction [[Amiodarone co-treated with TNFSF10] results in increased apoptotic process], in Neuroglia, Cell Line, Tumor (PMID 21292685)
- TNFRSF10B mutant form inhibits the reaction [[Amiodarone co-treated with TNFSF10] results in increased apoptotic process], in Neuroglia, Cell Line, Tumor (PMID 21292685)
- Amiodarone affects ATP metabolic process, in Hepatocytes, Cell Line, Transformed, Spheroids, Cellular (PMID 34762139)
- Amiodarone affects ATP metabolic process, in Pluripotent Stem Cells, Myocytes, Cardiac (PMID 39971086)
- [Amiodarone affects ATP metabolic process] which results in decreased abundance of Adenosine Triphosphate, in Hepatocytes, Cell Line, Transformed, Spheroids, Cellular (PMID 34762139)
- [Amiodarone affects ATP metabolic process] which results in decreased abundance of Adenosine Triphosphate, in Pluripotent Stem Cells, Myocytes, Cardiac (PMID 39971086)
- Amiodarone results in increased autophagosome assembly, in Hep G2 Cells (PMID 25881747)
- [Amiodarone results in increased lipidation of MAP1LC3B protein] which results in increased autophagosome assembly, in Hep G2 Cells (PMID 25881747)
- Amiodarone affects calcium ion homeostasis, in Hepatocytes, Cells, Cultured (PMID 30426164)
- Amiodarone results in decreased cell chemotaxis, in Breast, Cell Line, Tumor (PMID 26515726)
- alpha-naphthoflavone inhibits the reaction [[CYP1A1 protein results in increased susceptibility to Amiodarone] which results in increased cell death], in Hep G2 Cells (PMID 26477383)
- [Amiodarone co-treated with Tretinoin] results in increased cell death, in Lung, Cell Line, Tumor (PMID 26498558)
- [CYP1A1 protein results in increased susceptibility to Amiodarone] which results in increased cell death, in Hep G2 Cells (PMID 26477383)
- [CYP3A4 protein results in increased susceptibility to Amiodarone] which results in increased cell death, in Hep G2 Cells (PMID 26477383)
- Amiodarone affects cell growth, in Hepatocytes, Cells, Cultured (PMID 30426164)
- Amiodarone results in decreased cell growth, in Brain, Cell Line, Tumor (PMID 33093573)
- allyl isothiocyanate inhibits the reaction [[Amiodarone co-treated with Rifampin] results in decreased cell population proliferation], in Hepatocytes, Cell Line (PMID 25069801)
- [Amiodarone co-treated with Rifampin] results in decreased cell population proliferation, in Hepatocytes, Cell Line (PMID 25069801)
- Amiodarone results in decreased cell population proliferation, in Hepatocytes, Cells, Cultured (PMID 24685772)
- Amiodarone affects cellular calcium ion homeostasis, in Hepatocytes, Cells, Cultured, Intracellular Space (PMID 35156134)
- [Amiodarone affects cellular calcium ion homeostasis] which results in increased abundance of Calcium, in Hepatocytes, Cells, Cultured, Intracellular Space (PMID 35156134)
- 2-(2-amino-3-methoxyphenyl)-4H-1-benzopyran-4-one inhibits the reaction [Amiodarone results in increased cellular metabolic process], in Embryo, Mammalian, Lung, Fibroblasts (PMID 31071512)
- ADM2 protein inhibits the reaction [Amiodarone results in decreased cellular metabolic process], in Human Umbilical Vein Endothelial Cells (PMID 34434487)
- Amiodarone results in decreased cellular metabolic process, in Liver, Cell Line, Tumor (PMID 32535746)
- Amiodarone results in decreased cellular metabolic process, in Hepatocytes, Cell Line, Transformed, Spheroids, Cellular (PMID 34762139)
- Amiodarone results in decreased cellular metabolic process, in Human Umbilical Vein Endothelial Cells (PMID 34434487)
- Amiodarone results in decreased cellular metabolic process, in Hep G2 Cells (PMID 25881747, 39778647)
- Amiodarone results in decreased cellular metabolic process, in Bronchi, Epithelial Cells, Cell Line (PMID 25881747)
- Amiodarone results in increased cellular metabolic process, in Embryo, Mammalian, Lung, Fibroblasts (PMID 31071512)
- CTNNB1 protein affects the reaction [ADM2 protein inhibits the reaction [Amiodarone results in decreased cellular metabolic process]], in Human Umbilical Vein Endothelial Cells (PMID 34434487)
- SB 203580 inhibits the reaction [Amiodarone results in increased cellular metabolic process], in Embryo, Mammalian, Lung, Fibroblasts (PMID 31071512)
- 2-(2-amino-3-methoxyphenyl)-4H-1-benzopyran-4-one inhibits the reaction [Amiodarone results in increased collagen biosynthetic process], in Embryo, Mammalian, Lung, Fibroblasts (PMID 31071512)
- Amiodarone results in increased collagen biosynthetic process, in Embryo, Mammalian, Lung, Fibroblasts (PMID 31071512)
- SB 203580 inhibits the reaction [Amiodarone results in increased collagen biosynthetic process], in Embryo, Mammalian, Lung, Fibroblasts (PMID 31071512)
- Amiodarone results in increased cysteine-type endopeptidase activity, in Hep G2 Cells (PMID 32651653)
- Amiodarone results in increased cysteine-type endopeptidase activity, in Hepatocytes, Cells, Cultured (PMID 32651653)
- Amiodarone results in increased detection of oxidative stress, in Liver, Cell Line (PMID 37046073)
- [Amiodarone results in increased detection of oxidative stress] which results in increased abundance of Reactive Oxygen Species, in Liver, Cell Line (PMID 37046073)
- Amiodarone results in decreased fatty acid oxidation, in Liver, Cell Line, Tumor, Mitochondria (PMID 32535746)
- [Amiodarone results in decreased fatty acid oxidation] which results in decreased oxidation of Palmitic Acid, in Liver, Cell Line, Tumor, Mitochondria (PMID 32535746)
- Amiodarone affects glutathione biosynthetic process, in Hepatocytes, Cells, Cultured (PMID 30426164)
- ADM2 protein inhibits the reaction [Amiodarone results in decreased glutathione peroxidase activity], in Human Umbilical Vein Endothelial Cells (PMID 34434487)
- Amiodarone results in decreased glutathione peroxidase activity, in Human Umbilical Vein Endothelial Cells (PMID 34434487)
- IWR-1 compound inhibits the reaction [ADM2 protein inhibits the reaction [Amiodarone results in decreased glutathione peroxidase activity]], in Human Umbilical Vein Endothelial Cells (PMID 34434487)
- Amiodarone results in decreased heart contraction, in Myocytes, Cardiac (PMID 32446838)
- Amiodarone affects import across plasma membrane, in Bronchi, Epithelial Cells, Cell Line (PMID 25881747)
- Amiodarone affects import across plasma membrane, in Hep G2 Cells (PMID 25881747)
- [Amiodarone affects import across plasma membrane] which results in increased import of 1-acyl-2-(12-((7-nitrobenz-2-oxa-1,3-diazol-4-yl)amino)dodecanoyl)phosphatidylcholine, in Bronchi, Epithelial Cells, Cell Line (PMID 25881747)
- [Amiodarone affects import across plasma membrane] which results in increased import of 1-acyl-2-(12-((7-nitrobenz-2-oxa-1,3-diazol-4-yl)amino)dodecanoyl)phosphatidylcholine, in Hep G2 Cells (PMID 25881747)
- TFEB protein inhibits the reaction [[Amiodarone affects import across plasma membrane] which results in increased import of 1-acyl-2-(12-((7-nitrobenz-2-oxa-1,3-diazol-4-yl)amino)dodecanoyl)phosphatidylcholine], in Hep G2 Cells (PMID 25881747)
- Amiodarone affects inorganic cation transmembrane transport, in Myocytes, Cardiac, Pluripotent Stem Cells (PMID 27503387)
- Sofosbuvir promotes the reaction [Amiodarone affects inorganic cation transmembrane transport], in Myocytes, Cardiac, Pluripotent Stem Cells (PMID 27503387)
- Amiodarone affects lipid biosynthetic process, in Hepatocytes, Cells, Cultured (PMID 30426164)
- Amiodarone affects lipid biosynthetic process, in Liver, Cell Line, Tumor (PMID 32535746)
- [Amiodarone affects lipid biosynthetic process] which results in increased abundance of Lipids, in Liver, Cell Line, Tumor (PMID 32535746)
- Amiodarone results in increased lipid biosynthetic process, in Hepatocytes, Cell Line, Tumor (PMID 27089845)
- Amiodarone results in increased lipid droplet formation, in Hep G2 Cells (PMID 29248575, 32651653, 39778647)
- Amiodarone results in increased lipid droplet formation, in Liver, Cell Line (PMID 37046073)
- Amiodarone affects lipid metabolic process, in Hep G2 Cells (PMID 35156134)
- Amiodarone affects lipid metabolic process, in Hepatocytes, Cells, Cultured (PMID 35156134)
- [Amiodarone affects lipid metabolic process] which results in increased abundance of Lipids, in Hep G2 Cells (PMID 35156134)
- [Amiodarone affects lipid metabolic process] which results in increased abundance of Lipids, in Hepatocytes, Cells, Cultured (PMID 35156134)
- [Amiodarone affects lipid metabolic process] which results in increased abundance of Phospholipids, in Hep G2 Cells (PMID 35156134)
- Amiodarone results in decreased lysosomal protein catabolic process, in Hep G2 Cells, Lysosomes (PMID 35182693)
- [Amiodarone co-treated with Glucose deficiency co-treated with Galactose] results in decreased mitochondrial ATP synthesis coupled electron transport, in Hep G2 Cells (PMID 25746382)
- [Amiodarone co-treated with TNFSF10] results in increased monoatomic ion transport, in Neuroglia, Cell Line, Tumor (PMID 21292685)
- Amiodarone results in increased monoatomic ion transport, in Neuroglia, Cell Line, Tumor (PMID 21292685)
- Egtazic Acid inhibits the reaction [Amiodarone results in increased monoatomic ion transport], in Neuroglia, Cell Line, Tumor (PMID 21292685)
- Amiodarone results in increased negative regulation of ATP biosynthetic process, in Heart Ventricles, Myocytes, Cardiac (PMID 37661063)
- Amiodarone results in increased negative regulation of cell population proliferation, in THP-1 Cells (PMID 32739440)
- Amiodarone results in increased negative regulation of fatty acid oxidation, in Heart Ventricles, Myocytes, Cardiac (PMID 37661063)
- Amiodarone results in increased negative regulation of mitochondrial membrane potential, in Heart Ventricles, Myocytes, Cardiac (PMID 37661063)
- Amiodarone results in increased negative regulation of oxygen metabolic process, in Hepatocytes, Cell Line, Tumor (PMID 35748891)
- Amiodarone results in increased neutral lipid biosynthetic process, in Liver, Cell Line, Tumor (PMID 32535746)
- Amiodarone results in increased neutral lipid biosynthetic process, in Hepatocytes, Cells, Cultured (PMID 32535746)
- ursodoxicoltaurine inhibits the reaction [Amiodarone results in increased neutral lipid biosynthetic process], in Liver, Cell Line, Tumor (PMID 32535746)
- Amiodarone affects phospholipid biosynthetic process, in Hepatocytes, Cells, Cultured (PMID 30426164)
- Amiodarone results in increased phospholipid biosynthetic process, in Skin, Hepatocytes (PMID 29248575)
- Amiodarone affects phospholipid homeostasis, in Hep G2 Cells, Spheroids, Cellular (PMID 38735451)
- [Amiodarone affects phospholipid homeostasis] which results in increased abundance of Phospholipids, in Hep G2 Cells, Spheroids, Cellular (PMID 38735451)
- Amiodarone results in increased positive regulation of apoptotic process, in Hep G2 Cells (PMID 29341879)
- Amiodarone results in increased positive regulation of cysteine-type endopeptidase activity involved in execution phase of apoptosis, in Hepatocytes, Cell Line, Tumor (PMID 28526448)
- Amiodarone results in increased positive regulation of glycolytic process, in Hep G2 Cells (PMID 25746382)
- Amiodarone results in increased positive regulation of glycolytic process, in Heart Ventricles, Myocytes, Cardiac (PMID 37661063)
- Amiodarone results in increased positive regulation of lysosome organization, in Bone Marrow, Mesenchymal Stem Cells, Adipocytes (PMID 38643950)
- Amiodarone inhibits the reaction [[Ionomycin co-treated with Tetradecanoylphorbol Acetate] results in increased positive regulation of NF-kappaB transcription factor activity], in T-Lymphocytes (PMID 25073960)
- Amiodarone inhibits the reaction [[Ionomycin co-treated with Tetradecanoylphorbol Acetate] results in increased positive regulation of NF-kappaB transcription factor activity], in Jurkat Cells (PMID 25073960)
- Amiodarone inhibits the reaction [TNF protein results in increased positive regulation of NF-kappaB transcription factor activity], in T-Lymphocytes (PMID 25073960)
- Amiodarone results in decreased positive regulation of oxidative phosphorylation, in Hep G2 Cells (PMID 25746382)
- Amiodarone results in increased positive regulation of reactive oxygen species biosynthetic process, in Hepatocytes, Cell Line, Tumor, Mitochondria (PMID 32428594)
- Amiodarone results in increased positive regulation of reactive oxygen species biosynthetic process, in Heart Ventricles, Myocytes, Cardiac (PMID 37661063)
- NR1I3 mRNA promotes the reaction [Amiodarone results in increased positive regulation of reactive oxygen species biosynthetic process], in Hepatocytes, Cell Line, Tumor, Mitochondria (PMID 32428594)
- Amiodarone affects protein import into nucleus, in Hep G2 Cells (PMID 25881747)
- [Amiodarone affects protein import into nucleus] which results in increased import of TFEB protein, in Hep G2 Cells (PMID 25881747)
- [Amiodarone affects protein lipidation] which results in increased lipidation of MAP1LC3B protein, in Hep G2 Cells (PMID 25881747)
- Amiodarone affects reactive oxygen species biosynthetic process, in Hepatocytes, Cells, Cultured (PMID 30426164)
- Amiodarone results in increased reactive oxygen species biosynthetic process, in Hepatocytes, Cell Line, Tumor (PMID 27089845)
- ADM2 protein inhibits the reaction [[Amiodarone affects reactive oxygen species metabolic process] which results in increased abundance of Reactive Oxygen Species], in Human Umbilical Vein Endothelial Cells (PMID 34434487)
- Amiodarone affects reactive oxygen species metabolic process, in Hep G2 Cells (PMID 35156134)
- Amiodarone affects reactive oxygen species metabolic process, in Hepatocytes, Cells, Cultured (PMID 35156134)
- Amiodarone affects reactive oxygen species metabolic process, in Human Umbilical Vein Endothelial Cells (PMID 34434487)
- [Amiodarone affects reactive oxygen species metabolic process] which results in increased abundance of Reactive Oxygen Species, in Hep G2 Cells (PMID 35156134)
- [Amiodarone affects reactive oxygen species metabolic process] which results in increased abundance of Reactive Oxygen Species, in Hepatocytes, Cells, Cultured (PMID 35156134)
- [Amiodarone affects reactive oxygen species metabolic process] which results in increased abundance of Reactive Oxygen Species, in Human Umbilical Vein Endothelial Cells (PMID 34434487)
- IWR-1 compound inhibits the reaction [ADM2 protein inhibits the reaction [[Amiodarone affects reactive oxygen species metabolic process] which results in increased abundance of Reactive Oxygen Species]], in Human Umbilical Vein Endothelial Cells (PMID 34434487)
- Amiodarone affects regulation of autophagy, in Heart Ventricles, Myocytes, Cardiac (PMID 37661063)
- Amiodarone affects regulation of calcium-mediated signaling, in Myocytes, Cardiac, Pluripotent Stem Cells (PMID 27503387)
- Sofosbuvir promotes the reaction [Amiodarone affects regulation of calcium-mediated signaling], in Myocytes, Cardiac, Pluripotent Stem Cells (PMID 27503387)
- Amiodarone results in decreased regulation of heart rate, in Cardiovascular System (PMID 1680994)
- Amiodarone results in decreased regulation of heart rate, in Heart (PMID 12728537, 15029146, 16295942)
- ADM2 protein inhibits the reaction [Amiodarone affects regulation of mitochondrial membrane potential], in Human Umbilical Vein Endothelial Cells, Mitochondria (PMID 34434487)
- Amiodarone affects regulation of mitochondrial membrane potential, in Hepatocytes, Cell Line, Tumor (PMID 27089845)
- Amiodarone affects regulation of mitochondrial membrane potential, in Hepatocytes, Cells, Cultured (PMID 30426164)
- Amiodarone affects regulation of mitochondrial membrane potential, in Human Umbilical Vein Endothelial Cells, Mitochondria (PMID 34434487)
- Amiodarone affects regulation of mitochondrial membrane potential, in Liver, Cell Line, Mitochondria (PMID 37046073)
- Amiodarone affects response to xenobiotic stimulus, in Tissues (PMID 31854268)
- [Amiodarone affects response to xenobiotic stimulus] which affects the susceptibility to Warfarin, in Tissues (PMID 31854268)
- Amiodarone results in increased secretory granule organization, in Skin, Hepatocytes, Cytoplasm (PMID 29248575)
- Amiodarone affects superoxide anion generation, in Hepatocytes, Cells, Cultured, Mitochondria (PMID 30426164)
- ADM2 protein inhibits the reaction [Amiodarone results in decreased superoxide dismutase activity], in Human Umbilical Vein Endothelial Cells (PMID 34434487)
- Amiodarone results in decreased superoxide dismutase activity, in Human Umbilical Vein Endothelial Cells (PMID 34434487)
- IWR-1 compound inhibits the reaction [ADM2 protein inhibits the reaction [Amiodarone results in decreased superoxide dismutase activity]], in Human Umbilical Vein Endothelial Cells (PMID 34434487)
- Amiodarone inhibits the reaction [[Ionomycin co-treated with Tetradecanoylphorbol Acetate] results in increased T cell activation], in T-Lymphocytes (PMID 25073960)
- Amiodarone inhibits the reaction [[[Ionomycin co-treated with Tetradecanoylphorbol Acetate] results in increased T cell activation] which results in increased expression of CD69 protein], in T-Lymphocytes (PMID 25073960)
- Amiodarone inhibits the reaction [[[Ionomycin co-treated with Tetradecanoylphorbol Acetate] results in increased T cell activation] which results in increased expression of IL2RA protein], in T-Lymphocytes (PMID 25073960)
- Amiodarone affects triglyceride metabolic process, in Hep G2 Cells (PMID 32651653)
- Amiodarone affects triglyceride metabolic process, in Liver, Cell Line, Tumor (PMID 34273450)
- Amiodarone affects triglyceride metabolic process, in Hepatocytes, Cell Line, Transformed, Spheroids, Cellular (PMID 34762139)
- [Amiodarone affects triglyceride metabolic process] which results in increased abundance of Triglycerides, in Hep G2 Cells (PMID 32651653)
- [Amiodarone affects triglyceride metabolic process] which results in increased abundance of Triglycerides, in Liver, Cell Line, Tumor (PMID 34273450)
- [Amiodarone affects triglyceride metabolic process] which results in increased abundance of Triglycerides, in Hepatocytes, Cell Line, Transformed, Spheroids, Cellular (PMID 34762139)
- [Amiodarone co-treated with Benzoic Acid co-treated with cyproconazole co-treated with flusilazole co-treated with enilconazole co-treated with prochloraz co-treated with propiconazole co-treated with tebuconazole] affects triglyceride metabolic process, in Liver, Cell Line, Tumor (PMID 34273450)
- [[Amiodarone co-treated with Benzoic Acid co-treated with cyproconazole co-treated with flusilazole co-treated with enilconazole co-treated with prochloraz co-treated with propiconazole co-treated with tebuconazole] affects triglyceride metabolic process] which results in increased abundance of Triglycerides, in Liver, Cell Line, Tumor (PMID 34273450)
- Amiodarone inhibits the reaction [Dinoprost results in increased vasoconstriction], in Hand, Veins (PMID 9757154)
- Amiodarone inhibits the reaction [Phenylephrine results in increased vasoconstriction], in Hand, Veins (PMID 9757154)
- Aspirin inhibits the reaction [Amiodarone inhibits the reaction [Phenylephrine results in increased vasoconstriction]], in Hand, Veins (PMID 9757154)
- Glyburide inhibits the reaction [Amiodarone inhibits the reaction [Phenylephrine results in increased vasoconstriction]], in Hand, Veins (PMID 9757154)
- ADM2 protein inhibits the reaction [Amiodarone results in decreased wound healing, spreading of cells], in Human Umbilical Vein Endothelial Cells (PMID 34434487)
- Amiodarone results in decreased wound healing, spreading of cells, in Human Umbilical Vein Endothelial Cells (PMID 34434487)
- IWR-1 compound inhibits the reaction [ADM2 protein inhibits the reaction [Amiodarone results in decreased wound healing, spreading of cells]], in Human Umbilical Vein Endothelial Cells (PMID 34434487)
